ethanol (Homo sapiens): relations recorded in Recon X
Pathway Commons derived these pairs by rule from the database's reactions. Any PMIDs belong to those reactions, and may not test the pair.

ethanol is used to produce acetaldehyde [PMID 9982, 270680, 409715, 427099, 1755855, 1985938 and 20 more].
ethanol reacts with hydrogen peroxide [PMID 8769411, 19382904, 19382905].